asperuloside
Mus musculus, Comparative Toxicogenomics Database, MeSH C077956

Asperuloside affects the localization of protein:
- Nfe2l2 (PMID 33974900)

Interactions in context:
- asperuloside promotes the reaction [Cyclophosphamide results in increased expression of BECN1 protein] (PMID 38348709)
- dorsomorphin inhibits the reaction [asperuloside promotes the reaction [Cyclophosphamide results in increased expression of BECN1 protein]] (PMID 38348709)
- asperuloside inhibits the reaction [Cyclophosphamide results in decreased expression of CSF2 protein] (PMID 38348709)
- dorsomorphin inhibits the reaction [asperuloside inhibits the reaction [Cyclophosphamide results in decreased expression of CSF2 protein]] (PMID 38348709)
- asperuloside inhibits the reaction [Cyclophosphamide results in decreased expression of EPO protein] (PMID 38348709)
- dorsomorphin inhibits the reaction [asperuloside inhibits the reaction [Cyclophosphamide results in decreased expression of EPO protein]] (PMID 38348709)
- asperuloside inhibits the reaction [Dextran Sulfate results in decreased expression of HMOX1 protein] (PMID 33974900)
- [lipopolysaccharide, E coli O55-B5 co-treated with asperuloside] results in increased expression of HMOX1 protein (PMID 33974900)
- asperuloside inhibits the reaction [Dextran Sulfate results in decreased expression of IL10 protein] (PMID 33974900)
- asperuloside inhibits the reaction [Dextran Sulfate results in increased expression of IL6 protein] (PMID 33974900)
- asperuloside inhibits the reaction [lipopolysaccharide, E coli O55-B5 results in increased expression of IL6 mRNA] (PMID 33974900)
- asperuloside inhibits the reaction [lipopolysaccharide, E coli O55-B5 results in increased expression of IL6 protein] (PMID 33974900)
- asperuloside inhibits the reaction [Cyclophosphamide results in decreased expression of KIT protein] (PMID 38348709)
- asperuloside inhibits the reaction [[dorsomorphin co-treated with Cyclophosphamide] results in decreased expression of KIT protein] (PMID 38348709)
- asperuloside promotes the reaction [Cyclophosphamide results in increased lipidation of MAP1LC3B protein] (PMID 38348709)
- dorsomorphin inhibits the reaction [asperuloside promotes the reaction [Cyclophosphamide results in increased lipidation of MAP1LC3B protein]] (PMID 38348709)
- asperuloside inhibits the reaction [Dextran Sulfate results in increased activity of MPO protein] (PMID 33974900)
- asperuloside inhibits the reaction [Cyclophosphamide results in increased phosphorylation of MTOR protein] (PMID 38348709)
- asperuloside inhibits the reaction [dorsomorphin promotes the reaction [Cyclophosphamide results in increased phosphorylation of MTOR protein]] (PMID 38348709)
- asperuloside affects the reaction [NFE2L2 protein affects the expression of NQO1 mRNA] (PMID 33974900)
- [asperuloside co-treated with Dextran Sulfate] results in increased expression of NFE2L2 protein (PMID 33974900)
- asperuloside inhibits the reaction [lipopolysaccharide, E coli O55-B5 affects the localization of NFE2L2 protein] (PMID 33974900)
- [lipopolysaccharide, E coli O55-B5 co-treated with asperuloside] results in increased expression of NFE2L2 protein (PMID 33974900)
- asperuloside promotes the reaction [Cyclophosphamide results in increased phosphorylation of PRKAA1 protein] (PMID 38348709)
- asperuloside inhibits the reaction [Dextran Sulfate results in increased phosphorylation of RELA protein] (PMID 33974900)
- asperuloside inhibits the reaction [Cyclophosphamide results in decreased expression of THPO protein] (PMID 38348709)
- dorsomorphin inhibits the reaction [asperuloside inhibits the reaction [Cyclophosphamide results in decreased expression of THPO protein]] (PMID 38348709)
- asperuloside inhibits the reaction [Dextran Sulfate results in increased expression of TNF protein] (PMID 33974900)
- asperuloside inhibits the reaction [lipopolysaccharide, E coli O55-B5 results in increased expression of TNF mRNA] (PMID 33974900)
- asperuloside inhibits the reaction [lipopolysaccharide, E coli O55-B5 results in increased expression of TNF protein] (PMID 33974900)
- asperuloside inhibits the reaction [Lipopolysaccharides results in increased secretion of TNF protein] (PMID 16508180)

Effects on cell and tissue processes:
- asperuloside inhibits the reaction [Cyclophosphamide results in decreased cell proliferation in bone marrow], in Bone Marrow, Megakaryocytes (PMID 38348709)
- asperuloside inhibits the reaction [Cyclophosphamide results in decreased cell proliferation in bone marrow], in Bone Marrow, Erythrocytes (PMID 38348709)
- asperuloside inhibits the reaction [Cyclophosphamide results in decreased cell proliferation in bone marrow], in Bone Marrow, Granulocytes (PMID 38348709)
- asperuloside inhibits the reaction [lipopolysaccharide, E coli O55-B5 results in decreased cellular metabolic process], in RAW 264.7 Cells (PMID 33974900)
- asperuloside inhibits the reaction [Cyclophosphamide results in increased fat cell proliferation], in Bone Marrow (PMID 38348709)
- asperuloside inhibits the reaction [Dextran Sulfate results in decreased glutathione peroxidase activity], in Colon (PMID 33974900)
- asperuloside inhibits the reaction [lipopolysaccharide, E coli O55-B5 results in decreased glutathione peroxidase activity], in RAW 264.7 Cells (PMID 33974900)
- asperuloside inhibits the reaction [Cyclophosphamide results in decreased hematopoietic stem cell proliferation], in Hematopoietic Stem Cells (PMID 38348709)
- asperuloside inhibits the reaction [dorsomorphin promotes the reaction [Cyclophosphamide results in decreased hematopoietic stem cell proliferation]], in Hematopoietic Stem Cells (PMID 38348709)
- dorsomorphin inhibits the reaction [asperuloside inhibits the reaction [Cyclophosphamide results in decreased hematopoietic stem cell proliferation]], in Hematopoietic Stem Cells (PMID 38348709)
- asperuloside inhibits the reaction [Dextran Sulfate results in increased inflammatory response], in Colon (PMID 33974900)
- asperuloside inhibits the reaction [[Dextran Sulfate affects lipid catabolic process] which results in increased abundance of Malondialdehyde], in Colon (PMID 33974900)
- asperuloside inhibits the reaction [[lipopolysaccharide, E coli O55-B5 affects lipid catabolic process] which results in increased abundance of Malondialdehyde], in RAW 264.7 Cells (PMID 33974900)
- asperuloside inhibits the reaction [[lipopolysaccharide, E coli O55-B5 affects reactive oxygen species metabolic process] which results in increased abundance of Reactive Oxygen Species], in RAW 264.7 Cells (PMID 33974900)
- asperuloside inhibits the reaction [Dextran Sulfate results in decreased superoxide dismutase activity], in Colon (PMID 33974900)
- asperuloside inhibits the reaction [lipopolysaccharide, E coli O55-B5 results in decreased superoxide dismutase activity], in RAW 264.7 Cells (PMID 33974900)
